hsa-miR-29c-5p
Type: microRNA
Organism: Homo sapiens
Identifier: URS0000497496_9606

Targets:
1. hsa-miR-29c-5p (microRNA) represses the expression of GNA13 by post transcriptional regulation. PMID 25193986
2. hsa-miR-29c-5p (microRNA) represses the expression of PTP4A1 by post transcriptional regulation. PMID 25193986